DDX23+EFTUD2+LSM2+LSM3+LSM4+LSM5+LSM6+LSM7+LSM8+PRPF31+PRPF4+PRPF6+PRPF8+RBM42+SART1+SNRNP200+SNRNP27+SNRNP40+SNRPA+SNRPB+SNRPD1+SNRPD2+SNRPD3+SNRPE+SNRPF+SNRPG+SNU13+TXNL4A+USP39
Organism: Homo sapiens
Identifier: complex of O43172_O43290_O75643_O94906_O95777_P09012_P14678_P55769_P62304_P62306_P62308_P62310_P62312_P62314_P62316_P62318_P83876_Q15029_Q53GS9_Q6P2Q9_Q8WVK2_Q8WWY3_Q96DI7_Q9BTD8_Q9BUQ8_Q9UK45_Q9Y333_Q9Y4Y9_Q9Y4Z0

Regulation collected from pathway and interaction resources:
1. SNUPN (Snurportin-1) activates DDX23+EFTUD2+LSM2+LSM3+LSM4+LSM5+LSM6+LSM7+LSM8+PRPF31+PRPF4+PRPF6+PRPF8+RBM42+SART1+SNRNP200+SNRNP27+SNRNP40+SNRPA+SNRPB+SNRPD1+SNRPD2+SNRPD3+SNRPE+SNRPF+SNRPG+SNU13+TXNL4A+USP39 [SIGNOR; PMID 9670026]

Intercellular roles and location: intracellular